NME1-NME2 (Homo sapiens): relations recorded in KEGG
These relations were computed from reaction records, so a cited paper may support only one of the underlying steps.

NME1-NME2 catalyses a step that follows the step catalysed by AACS; AARS2; AK3; CARNS1; CARS2; DARS1; FARSA; GARS1; HARS2; IARS1; IARS2; KARS1; KYAT3; LARS2; MARS1; NARS1; NPL; NUDT12; PARS2; RARS1; RARS2; SARS1; SARS2; TARS2; VARS1.
NME1-NME2 catalyses a step that follows the step catalysed by WARS2; YARS2.
NME1-NME2 catalyses a step that precedes the step catalysed by CARNS1; NANS [PMID 8967971, 10585400, 10749855].